methyl-coenzyme M oxidation to CO2

Organisms with evidence: Methanosarcina barkeri, Methanothermobacter thermautotrophicus
Source: MetaCyc
The source copy stores no step order; order and directions below are inferred from shared metabolites.

Steps:
1. an oxidized factor 420 + 5-methyl-tetrahydrosarcinapterin <=> a reduced factor 420 + 5,10-methylene-tetrahydrosarcinapterin (EC 1.5.98.-; MERMBARK-RXN)
   enzyme: F420-dependent methylene-H4SPT reductase, gene not recorded (protein Mer); cofactors: oxidized factor 420-2
   enzyme: F420-dependent methylene-H4SPT reductase [Methanosarcina barkeri], encoded by mer; located in cytosol
   follows step 5
2. 5,10-methylene-tetrahydrosarcinapterin + an oxidized factor 420 + H+ <=> 5,10-methenyl-tetrahydrosarcinapterin + a reduced factor 420 (EC 1.5.98.1; MTDMBARK-RXN)
   enzyme: F420-dependent methylene-H4SPT dehydrogenase [Methanosarcina barkeri], encoded by mtd; located in cytosol
3. 5,10-methenyl-tetrahydrosarcinapterin + H2O <=> 5-formyl-tetrahydrosarcinapterin + H+ (EC 3.5.4.27; MCHMBARK-RXN)
   enzyme: methenyl-H4SPT cyclohydrolase [Methanosarcina barkeri], encoded by mch
4. 5-formyl-tetrahydrosarcinapterin + a methanofuran <=> a formylmethanofuran + tetrahydrosarcinapterin + H+ (EC 2.3.1.101; FTRMBARK-RXN)
   enzyme: formylmethanofuran:H4SPT formyltransferase [Methanosarcina barkeri], encoded by ftr; located in cytosol
5. methyl-CoM + tetrahydrosarcinapterin <=> 5-methyl-tetrahydrosarcinapterin + coenzyme M (EC 2.1.1.-; MTRMBARK-RXN)
   enzyme: methyl-H4SPT:CoM methyltransferase, gene not recorded
6. 2 reduced ferredoxin [iron-sulfur] cluster + a methanofuran + CO2 + H+ <=> 2 oxidized ferredoxin [iron-sulfur] cluster + a formylmethanofuran + H2O (EC 1.2.7.12; FORMYLMETHANOFURAN-DEHYDROGENASE-RXN)
   enzyme: formylmethanofuran dehydrogenase, gene not recorded (protein FwdA protein + FwdB protein + FwdC protein + FwdD protein); cofactors: bis(guanylyl tungstenpterin) cofactor
   enzyme: formylmethanofuran dehydrogenase [Methanothermobacter thermautotrophicus], encoded by fmdC (MTH_918); cofactors: bis(guanylyl molybdopterin) cofactor; inhibited by hydrogen cyanide
   enzyme: formylmethanofuran dehydrogenase, gene not recorded (protein FmdA + FmdB + FmdC + FmdD + FmdE + FmdF); cofactors: bis(guanylyl molybdopterin) cofactor, a [4Fe-4S] iron-sulfur cluster; inhibited by hydrogen cyanide
   enzyme: formylmethanofuran dehydrogenase [Methanosarcina barkeri], encoded by fmdF, fmdE, fmdD, fmdC, fmdB, fmdA
   enzyme: formylmethanofuran dehydrogenase [Methanothermobacter thermautotrophicus], encoded by fmdB, fwdD, fwdC, fwdB, fwdA

Genes (14): mer, mtd, mch, ftr, fmdC, fmdF, fmdE, fmdD, fmdB, fmdA, fwdD, fwdC, fwdB, fwdA

Identifier: PWY-5209
Pathway class: Methanogenesis
Expected taxonomic range: Euryarchaeota
